Autotaxin and lysophosphatidic acid deficiencies on depression-like behaviors in mice exposed to chronic unpredictable mild stress
Effects of autotaxin and lysophosphatidic acid deficiencies on depression-like behaviors in mice exposed to chronic unpredictable mild stress. Chao Wang, et al. Neurobiol Stress. 2024 May;30:100632. PMC11004986, F8

Illustration of the ATX-LPA signaling pathway in depression (by Figdraw). LPC (lysophosphatidylcholine), LPA (lysophosphatidic acid), LPAR (lysophosphatidic acid receptor), SYP (synaptophysin), SYN (synapsin-I), BDNF (brain-derived neurotrophic factor).

Automatic matches of the figure's words to Homo sapiens gene names (unchecked): LPA, SYP, BDNF
